A biochemical reaction

[Equation]
3''-Oxogentamicin A2 + L-Glutamate <=> 3''-Amino-3''-deoxygentamicin A2 + 2-Oxoglutarate

[Compounds]
- L-Glutamate (C00025, C5H9NO4)
- 2-Oxoglutarate (C00026, C5H6O5)
- 3''-Oxogentamicin A2 (C21265, C17H31N3O11)
- 3''-Amino-3''-deoxygentamicin A2 (C21266, C17H34N4O10)

[Substrate-product pairs]
- L-Glutamate / 2-Oxoglutarate (RC00006)
- 3''-Oxogentamicin A2 / 3''-Amino-3''-deoxygentamicin A2 (RC00781)

[Pathways]
- Neomycin, kanamycin and gentamicin biosynthesis (map00524)
- Biosynthesis of secondary metabolites (map01110)

Name of this reaction: 3''-dehydro-3''-amino-gentamicin-A2:2-oxoglutarate aminotransferase
KEGG reaction R11291

[Enzymes]
- (EC 2.6.1.-)

[Orthologs]
- pyridoxal phosphate-dependent aminotransferase (genS2, gtmD, K20591)
